Organism: Acinetobacter baumannii (strain AB307-0294)

Sub-pathway: CMP-3-deoxy-D-manno-octulosonate from 3-deoxy-D-manno-octulosonate and CTP
Step 1 of 1: 3-deoxy-manno-octulosonate cytidylyltransferase, gene kdsB (ABBFA_001919), UniProt B7H3M4, EC 2.7.7.38
  3-deoxy-alpha-D-manno-oct-2-ulosonate + CTP = CMP-3-deoxy-beta-D-manno-octulosonate + diphosphate [RHEA:23448]
  Location: Cytoplasm
  Function: Activates KDO (a required 8-carbon sugar) for incorporation into bacterial lipopolysaccharide in Gram-negative bacteria.
  Evidence for the pathway: by sequence model

Pathway: CMP-3-deoxy-D-manno-octulosonate biosynthesis (nucleotide-sugar biosynthesis) in Acinetobacter baumannii (strain AB307-0294).
